A KEGG ortholog group

[Pathways]
- Longevity regulating pathway - worm (map04212)
- Mineral absorption (map04978)

[Functional classification]
- KEGG Orthology (KO) > Brite Hierarchies > Protein families: genetic information processing > Messenger RNA biogenesis
- KEGG Orthology (KO) > Brite Hierarchies > Protein families: genetic information processing > Mitochondrial biogenesis
- Messenger RNA biogenesis > Eukaryotic type > mRNA surveillance and transport factors > Factors involved in mRNA localization > Factors that have mRNA localization signals
- Mitochondrial biogenesis > Mitochondrial quality control factors > Regulator of mitochondrial biogenesis > Nuclear respiratory factors

Name of this ortholog: metallothionein 1/2
KEGG ortholog K14739
Symbol: MT1_2

[Genes in model organisms]
- Homo sapiens (human): 107984936, MT1A, MT1B, MT1E, MT1F, MT1G, MT1H, MT1M, MT1X, MT2A, MT1HL1
- Mus musculus (house mouse): Mt1, Mt2
- Caenorhabditis elegans (nematode): mtl-1
- Rattus norvegicus (rat): Mt1a, Mt2
- Danio rerio (zebrafish): mt2, mtbl

[References]
- Thirumoorthy N et al. Metallothionein: an overview. World J Gastroenterol 13:993-6 (2007) doi:10.3748/wjg.v13.i7.993
- Carpene E et al. Metallothionein functions and structural characteristics. J Trace Elem Med Biol 21 Suppl 1:35-9 (2007) doi:10.1016/j.jtemb.2007.09.011
